N-(4-((5-(((cyclopentyloxy)carbonyl)amino)benzo(b)thien-3-yl)methyl)-3-methoxybenzoyl)benzenesulfonamide
Cavia porcellus, Comparative Toxicogenomics Database, MeSH C065551

Interactions in context:
- N-(4-((5-(((cyclopentyloxy)carbonyl)amino)benzo(b)thien-3-yl)methyl)-3-methoxybenzoyl)benzenesulfonamide binds to and results in decreased activity of CYSLTR1 protein (PMID 2167983)
